MNXR193939: L-prolyl-[peptidyl-carrier protein] dehydrogenase

Reaction: an L-prolyl-[RedO prolyl-carrier protein] (MNXM1134745) + 2 an oxidized electron-transfer flavoprotein (MNXM53428) = a 1H-pyrrole-2-carbonyl-[RedO prolyl-carrier protein] (MNXM1134746) + 2 a reduced electron-transfer flavoprotein (MNXM2229)
Not balanced or not checked.
Compounds:
- an L-prolyl-[RedO prolyl-carrier protein] (MNXM1134745; metacycM:RedO-L-proline), C19H32N4O9PS*2, charge -1, SMILES [*]N[C@@H](COP(=O)([O-])OCC(C)(C)[C@@H](O)C(=O)NCCC(=O)NCCSC(=O)[C@@H]1CCCN1)C([*])=O
- an oxidized electron-transfer flavoprotein (MNXM53428; metacycM:ETF-Oxidized), C13H10N4O2*, charge -1, SMILES [*]CN1C2=CC(C)=C(C)C=C2N=C2C(=O)[N-]C(=O)N=C21
- a 1H-pyrrole-2-carbonyl-[RedO prolyl-carrier protein] (MNXM1134746; metacycM:RedO-pyrrole-2-carboxylate), C19H28N4O9PS*2, charge -1, SMILES [*]N[C@@H](COP(=O)([O-])OCC(C)(C)[C@@H](O)C(=O)NCCC(=O)NCCSC(=O)C1=CC=CN1)C([*])=O
- a reduced electron-transfer flavoprotein (MNXM2229; metacycM:ETF-Reduced), C13H13N4O2*, charge 0, SMILES [*]CN1C2=C(C=C(C)C(C)=C2)NC2=C1NC(=O)NC2=O
EC numbers: 1.3.8.14 (L-prolyl-[peptidyl-carrier protein] dehydrogenase)

The same reaction in each source database:
- MetaCyc RXN1A0-6108: an L-prolyl-[RedO prolyl-carrier protein] + 2 an oxidized electron-transfer flavoprotein + 2 H+ => a 1H-pyrrole-2-carbonyl-[RedO prolyl-carrier protein] + 2 a reduced electron-transfer flavoprotein
